Caption: With ischaemia/reperfusion, upregulated TRAF1 facilitates ASK1 phosphorylation at Thr845 through a direct interaction. Activated ASK1 synergistically phosphorylates and activates the MKK/JNK pro-death pathway and inhibits the Akt pro-survival signalling pathway, leading to enhanced neuronal death and cerebral damage.
Paper: TRAF1 is a critical regulator of cerebral ischaemia–reperfusion injury and neuronal death. Yan-Yun Lu, et al. Nat Commun. 2013 Nov 28;4:2852. PMC3868160, Figure 8
Pathway figure: TRAF1 is a critical regulator of cerebral ischaemia–reperfusion injury and neuronal death
